Ortholog: anaerobic carbon-monoxide dehydrogenase, CODH/ACS complex subunit epsilon
KEGG ortholog K00195
Symbol: cdhB

## Reactions catalysed
  CO + H2O + 2 Oxidized ferredoxin <=> CO2 + 2 Reduced ferredoxin + 2 H+ (R07157)

## Pathways
  Methane metabolism (map00680)
  Metabolic pathways (map01100)
  Microbial metabolism in diverse environments (map01120)
  Carbon metabolism (map01200)

## Modules
  Acetyl-CoA pathway, CO2 => acetyl-CoA (M00422)

## Cross-references
  COG: COG1880

## References
  Maupin-Furlow JA and Ferry JG. Analysis of the CO dehydrogenase/acetyl-coenzyme A synthase operon of Methanosarcina thermophila. J Bacteriol 178:6849-56 (1996) PMID:8955306
